# TXK (TXK tyrosine kinase)

Organism: Homo sapiens
Source: iPTMnet

Substrates (phosphorylation sites) (4):
- LCP2 (lymphocyte cytosolic protein 2): Y113 (HPRD); Y128 (HPRD); Y113 (SIGNOR); Y128 (SIGNOR); Y145 (SIGNOR); PMID 10660534, 8702662, 9047237, 8892604
- TXK (TXK tyrosine kinase): Y91 (HPRD); Y91 (neXtProt); Y91 (SIGNOR); Y420 (UniProt); Y91 (UniProt); PMID 12081135
- CTLA4 (cytotoxic T-lymphocyte associated protein 4): Y201 (HPRD); Y201 (neXtProt); Y201 (SIGNOR); Y201 (UniProt); PMID 9813138, 10842319
- PLCG1 (phospholipase C gamma 1): Y783 (UniProt); PMID 11564877
